AHI1-DT (Homo sapiens): relations recorded in Comparative Toxicogenomics Database

AHI1-DT is affected by butanal [PMID 26079696]; gold molecular entity [PMID 34973136]; propanal [PMID 26079696]; valproic acid [PMID 29154799].